UDP-N-acetylglucosamine acyltransferase (Acyl-[acyl-carrier-protein]--UDP-N-acetylglucosamine O-acyltransferase, lpxA, UniProt P0A722)

Organism: Escherichia coli K-12
EC: 2.3.1.129

Reactions catalysed:
Uridine diphosphate-N-acetylglucosamine + (3R)-3-hydroxymyristoyl-[acp]  => a holo-[acyl-carrier protein] + UDP-3-O-[(3R)-3-hydroxymyristoyl]-N-acetyl-α-D-glucosamine

Function:
Involved in transferase activity. Involved in the biosynthesis of lipid A, a phosphorylated glycolipid that anchors the lipopolysaccharide to the outer membrane of the cell.